interleukin 17 receptor B
KEGG ortholog K05165
Symbol: IL17RB, IL17RH1

[Pathways]
Cytokine-cytokine receptor interaction (map04060)
IL-17 signaling pathway (map04657)

[Functional classification]
KEGG Orthology (KO) > Brite Hierarchies > Protein families: signaling and cellular processes > Cytokine receptors
Cytokine receptors > Interleukin receptor families > IL17 receptor family

[Genes in model organisms]
Homo sapiens (human): IL17RB
Mus musculus (house mouse): Il17rb
Rattus norvegicus (rat): Il17rb
Danio rerio (zebrafish): il17rb

[Cross-references]
GO: 0030368

[References]
Tian E et al. Evi27 encodes a novel membrane protein with homology to the IL17 receptor. Oncogene 19:2098-109 (2000) doi:10.1038/sj.onc.1203577
